EC 5.4.2.2: phosphoglucomutase (alpha-D-glucose-1,6-bisphosphate-dependent) (BRENDA) (part 2 of 5)
Reaction: alpha-D-glucose 1-phosphate = D-glucose 6-phosphate

Substrates and products (continued):
- Glucose 6-phosphate -> Glucose 1-phosphate; Oryctolagus cuniculus, Bacillus subtilis [Ray 1972a, Maino 1974b, Najjar 1962]
- Mannose 1-phosphate -> ?; Pseudomonas aeruginosa [Ye 1994]
- N-acetyl-D-glucosamine-1-phosphate -> N-acetyl-D-glucosamine-6-phosphate (no mutase activity); Thermococcus kodakarensis [Rashid 2004]

Metals and ions:
- Ni2+, Mn2+ and Zn2+ at a concentration of 1 mM can also support activity, although to a lesser extent; Thermococcus kodakarensis [Rashid 2004]
- PGM activity of SP-1 requires divalent metal ions; Sphingobium chungbukense [Yoon 2008]
- Zn2+, Cu2+ and Pd2+ do not enhance the PGM activity; Acetivibrio thermocellus [Wang 2010]
- divalent metal ion required for actiivty; Oryctolagus cuniculus [Chae 2000]
- no detectable activity after addition of 0.1 mM EDTA; Pyrococcus horikoshii [Akutsu 2005]
- Ca2+ (1% relative activity); Pyrococcus horikoshii [Akutsu 2005]
- Ca2+ (the enzyme is also active with 5 mM Ca2+ but to a lesser extent as Co2+ (11.9% relative activity)); Fusarium oxysporum [Kourtoglou 2011]
- Co2+ (44% relative activity); Pyrococcus horikoshii [Akutsu 2005]
- Co2+ (PGM requires the presence of a divalent cation for its function with maximum activity (100%) being obtained with 5 mM Co2+); Fusarium oxysporum [Kourtoglou 2011]
- Mg2+; Oryctolagus cuniculus, Bacillus subtilis, Spinacia oleracea, Saccharomyces cerevisiae, Pseudomonas aeruginosa, Thermococcus kodakarensis [Ray 1972a, Maino 1974b, Muehlbach 1978, Joshi 1982, Liu 2004, Rashid 2004]
- Mg2+ (100% relative activity); Pyrococcus horikoshii [Akutsu 2005]
- Mg2+ (20-100 mM, activation of phosphoglucomutase I and II); Bacillus subtilis [Maino 1974a]
- Mg2+ (Km: 0.016-0.020 mM); Homo sapiens [Fazi 1990]
- Mg2+ (Km: 0.020 mM); Homo sapiens [Accorsi 1989]
- Mg2+ (Km: 0.4 mM); Pseudomonas aeruginosa [Ye 1994]
- Mg2+ (Mg2+ are the most effective divalent cations for the enzyme activity of isozyme PGM-I); Toxoplasma gondii [Imada 2010]
- Mg2+ (Mg2+ are the most effective divalent cations for the enzyme activity of isozyme PGM-II); Toxoplasma gondii [Imada 2010]
- Mg2+ (activates); Zea mays, Pisum sativum [Popova 1998b, Matasova 1999]
- Mg2+ (activator); Acetivibrio thermocellus [Wang 2010]
- Mg2+ (approx. 4fold activation at 4 mM); Zea mays [Popova 1998a]
- Mg2+ (divalent metal required, preferentially Mn2+ or Mg2+); Saccharolobus solfataricus [Ray 2005]
- Mg2+ (maximum activity in the presence of Mg2+); Saccharina japonica [Zhang 2018]
- Mg2+ (optimal activity with 1.0-3.0 mM); Saccharomyces cerevisiae [Daugherty 1975]
- Mg2+ (required); Pisum sativum, Cassia corymbosa, Lactococcus lactis, Pseudomonas aeruginosa, Saccharomyces cerevisiae, Mycobacterium tuberculosis, Homo sapiens [Galloway 1994, Small 1979, Qian 1994, Lee 2013, Walther 2012, Chhabra 2012, Bras 2018]
- Mg2+ (required for activity); Homo sapiens [Stiers 2017]
- Mg2+ (required, less than 2% of activity in absence of Mg2+); Lactococcus lactis [Neves 2006]
- Mg2+ (the enzyme is also active with 5 mM Mg2+ but to a lesser extent as Co2+ (24.5% relative activity)); Fusarium oxysporum [Kourtoglou 2011]
- Mg2+ (together with EDTA); Bos taurus [Chiba 1976]
- Mg2+ NMR-studies of metal-binding site; Oryctolagus cuniculus [Rhyu 1985a, Ray 1972b]
- Mn2+ (10% of the activity with Mg2+); Pseudomonas aeruginosa [Ye 1994]
- Mn2+ (20% relative activity); Pyrococcus horikoshii [Akutsu 2005]
- Mn2+ (a single Mg2+ ion is required for catalytic activity, each PGM monomer contains one bound Mg2+ ion in its metal binding site); Salmonella enterica subsp. enterica serovar Typhimurium [Mehra-Chaudhary 2011]
- Mn2+ (activation below 0.2 mM, inhibition above); Pisum sativum [Matasova 1999]
- Mn2+ (activator); Acetivibrio thermocellus [Wang 2010]
- Mn2+ (divalent metal required, preferentially Mn2+ or Mg2+); Saccharolobus solfataricus [Ray 2005]
- Mn2+ (the enzyme is also active with 5 mM Mn2+ but to a lesser extent as Co2+ (69.5% relative activity)); Fusarium oxysporum [Kourtoglou 2011]
- Ni2+ (15% relative activity); Pyrococcus horikoshii [Akutsu 2005]
- Ni2+ (the enzyme is also active with 5 mM Ni2+ but to a lesser extent as Co2+ (22.5% relative activity)); Fusarium oxysporum [Kourtoglou 2011]

Activators (+):
- high pullulan yield is related to high activities of alpha-phosphoglucose mutase; Aureobasidium pullulans [Duan 2008]
- pH-titration studies of serine phosphate; Oryctolagus cuniculus [Rhyu 1985b]
- 6-phosphogluconate; Zea mays [Popova 1998b]
- ADP; Zea mays [Popova 1998b]
- alpha-D-Glucose 1,6-bisphosphate (2fold increase of activity at 0.0001 mM); Leishmania major [Waugh 2016]
- alpha-D-Glucose 1,6-bisphosphate (dependent on); Ganoderma lucidum, Xanthomonas citri pv. citri, Homo sapiens, Coprinopsis cinerea, Saccharina japonica, Oryza sativa, Brucella melitensis [Hu 2018, Goto 2016, Bras 2018, Stiers 2017, Bae 2014, Zhou 2018, Zhang 2018, Lee 2016, Muenks 2017, Zhang 2016]
- alpha-D-Glucose 1,6-bisphosphate (the maximum activity is obtained in the presence of more than 0.2 mM alpha-D-glucose 1,6-bisphosphate); Toxoplasma gondii [Imada 2010]
- alpha-D-glucose 1,6-diphosphate; Pisum sativum, Bacillus subtilis, Saccharomyces cerevisiae, Bos taurus, Spinacia oleracea [Galloway 1988, Maino 1974b, Najjar 1962, Chiba 1976, Muehlbach 1978, Small 1979]
- alpha-D-glucose 1,6-diphosphate (Km: 0.0002 mM); Komagataeibacter xylinus [Kvam 1997]
- alpha-D-glucose 1,6-diphosphate (Km: 0.0005 mM); Cassia corymbosa [Small 1979]
- alpha-D-glucose 1,6-diphosphate (Km: 0.00053 mM phosphoglucomutase I, 0.00232 mM, phosphoglucomutase II); Bacillus subtilis [Maino 1974a]
- alpha-D-glucose 1,6-diphosphate (Km: 0.00077-0.00163 mM); Homo sapiens [Fazi 1990, Accorsi 1989]
- alpha-D-glucose 1,6-diphosphate (Km: 0.00145 mM); Pisum sativum [Galloway 1994]
- alpha-D-glucose 1,6-diphosphate (Km: 0.00224 mM); Saccharomyces cerevisiae [Daugherty 1975]
- alpha-D-glucose 1,6-diphosphate (peak I enzyme Km: 0.0018 mM); Solanum tuberosum [Takamiya 1978]
- alpha-D-glucose 1,6-diphosphate (peak II enzyme, Km: 0.0022 mM); Solanum tuberosum [Takamiya 1978]
- alpha-D-glucose 1,6-diphosphate (required); Lactococcus lactis [Qian 1994]
- alpha-D-glucose 1,6-diphosphate (the beta-form is inactive); Oryctolagus cuniculus [Najjar 1962]
- cysteine (2 mM required, can be substituted by EDTA); Solanum tuberosum [Takamiya 1978]
- cysteine (required); Pisum sativum, Homo sapiens [Galloway 1994, King 1974]
- D-fructose-6-phosphate; Zea mays [Popova 1998b]
- D-glucose-1,6-bisphosphate; Pseudomonas aeruginosa, Zea mays [Naught 2001, Popova 1998a, Manjunath 1998]
- EDTA; Bos taurus [Chiba 1976]
- EDTA (2 mM required, can be substituted by cysteine); Solanum tuberosum [Takamiya 1978]
- EDTA (activation); Bacillus subtilis [Maino 1974b]
- EDTA (addition at concentrations below that of Mg2+ increases the activity); Spinacia oleracea [Muehlbach 1978]
- EDTA (enhancement); Pseudomonas aeruginosa [Ye 1994]
- EGTA (activation); Bacillus subtilis [Maino 1974b]
- glucose 1,6-bisphosphate (absolutely required); Lactococcus lactis [Neves 2006]
- GSH (required); Homo sapiens [King 1974]
- histidine (pH-titration studies of His residues); Oryctolagus cuniculus [Rhyu 1985b]
- histidine (required); Oryctolagus cuniculus, Homo sapiens [Hirose 1971, King 1974]
- Imidazol (addition at concentrations below that of Mg2+ increases the activity); Spinacia oleracea [Muehlbach 1978]

Inhibitors (-):
- enzyme with a C-terminus 6xHis tag completely loses activity; Homo sapiens [Bae 2014]
- not inhibited by NaCl or KCl; Saccharina japonica [Zhang 2018]
- not inhibitory: 1,5-diamino-4,8-dihydroxyanthraquinone; Pseudomonas aeruginosa [Liu 2004]
- 1,3-bisphosphoglycerate; Bos taurus [Hirose 1976, Chiba 1976]
- 2,3-bisphosphoglycerate; Homo sapiens, Bos taurus, Solanum tuberosum [Fazi 1990, Chiba 1976, Takamiya 1978]
- 2,6-Difluoroglucose; Oryctolagus cuniculus [Percival 1992]
- 3,6-Difluoroglucose; Oryctolagus cuniculus [Percival 1992]
- 3-phosphoglycerate (uncompetitive inhibition); Zea mays [Popova 1998b]
- 4,6-Difluoroglucose; Oryctolagus cuniculus [Percival 1992]
- 5,5'-dithiobis(2-nitrobenzoate); Saccharomyces cerevisiae [Joshi 1982]
- 6-Deoxy-6-fluoro-alpha-D-glucopyranosyl phosphate; Oryctolagus cuniculus [Percival 1992]
- Ag+; Oryctolagus cuniculus [Najjar 1962]
- alpha-D-galactose 1-phosphate; Saccharomyces cerevisiae [de Jongh 2008]
- alpha-Glucose 1-phosphate-6-vanadate; Oryctolagus cuniculus [Ray 1991, Ray 1990, Percival 1990]
- alpha-Glucosylfluoride 6-phosphate; Oryctolagus cuniculus [Percival 1992]
- AMP; Zea mays [Popova 1998b]
- ATP; Bacillus subtilis, Zea mays [Maino 1974a, Popova 1998b]
- Be2+; Saccharomyces cerevisiae, Solanum tuberosum [Daugherty 1975, Takamiya 1978]
- CaCl2; Pseudomonas aeruginosa [Ye 1994]
- Cd2+; Lactococcus lactis [Neves 2006]
- cis-aconitate (weak inhibition); Zea mays [Popova 1998b]
- citrate; Zea mays [Popova 1998b]
- CoCl2; Pseudomonas aeruginosa [Ye 1994]
- CTP; Bacillus subtilis [Maino 1974a]
- Cu2+; Oryctolagus cuniculus [Najjar 1962]
- D-fructose 1,6-bisphosphate; Lactococcus lactis [Neves 2006]
- D-fructose 2,6-diphosphate (noncompetitive inhibitor); Mycobacterium tuberculosis [Chhabra 2012]
- D-Glucose 1,6-bisphosphate; Zea mays [Popova 1998a]
- D-Glucose 1,6-bisphosphate (substrate inhibition above 0.2 mM); Pisum sativum [Matasova 1999]
- D-glucose 1-phosphate; Zea mays [Popova 1998a]
- D-glucose 1-phosphate (substrate inhibition above 0.5 mM); Pisum sativum [Matasova 1999]
- D-mannose 1-phosphate; Zea mays [Popova 1998a]
- Disperse Blue 56 (kinetic studies indicate that it is a parabolic, noncompetitive inhibitor. Reduction of the inhibition in the presence of 0.01% Triton X-100); Pseudomonas aeruginosa [Liu 2004]
- EDTA; Oryctolagus cuniculus [Lee 1992]
- Enolpyruvate phosphate; Bos taurus [Chiba 1976]
- F-; Oryctolagus cuniculus [Najjar 1962]
- fructose 1,6-diphosphate; Homo sapiens, Bacillus subtilis, Bos taurus, Solanum tuberosum [Fazi 1990, Maino 1974a, Hirose 1976, Chiba 1976, Takamiya 1978]
- fructose 2,6-diphosphate; Pisum sativum [Galloway 1988]
- GTP; Bacillus subtilis [Maino 1974a]
- Hg2+; Oryctolagus cuniculus [Najjar 1962]
- isocitrate (weak inhibition); Zea mays [Popova 1998b]
- Li+; Oryctolagus cuniculus [Percival 1992]
- Li+ (slight inhibition); Pseudomonas aeruginosa [Ye 1994]
- Mn2+; Zea mays [Popova 1998b]
- Mn2+ (MnCl2); Pseudomonas aeruginosa [Ye 1994]
- Mn2+ (above 0.2 mM); Pisum sativum [Matasova 1999]
- Mn2+ (approx. 50% inhibition at 5 mM, almost complete inhibition at 7 mM); Zea mays [Popova 1998a]
- N-bromosuccinimide; Oryctolagus cuniculus [Hirose 1971]
- NiCl2; Pseudomonas aeruginosa [Ye 1994]
- p-chloromercuribenzoate; Saccharomyces cerevisiae [Joshi 1982]
- p-chloromercuribenzoate (inhibition in absence of cysteine); Pisum sativum [Galloway 1994]
- p-chloromercuribenzoate (partial inhibition); Oryctolagus cuniculus [Hirose 1971]
- UTP; Bacillus subtilis, Zea mays [Maino 1974a, Popova 1998b]
- Zn2+; Komagataeibacter xylinus, Lactococcus lactis [Kvam 1997, Neves 2006]
- Zn2+ (ZnCl2); Pseudomonas aeruginosa [Ye 1994]

Ki:
- 0.23 mM for D-Glucose 1,6-bisphosphate (25°C, pH 7.6, substrate inhibition at high concentrations); Zea mays [Popova 1998a]
- 1.35 mM for D-mannose 1-phosphate (25°C, pH 7.6, substrate inhibition at high concentrations); Zea mays [Popova 1998a]
- 3.3 mM for D-glucose 1-phosphate (25°C, pH 7.6, substrate inhibition at high concentrations); Zea mays [Popova 1998a]
- 48 mM for D-fructose 1,6-bisphosphate (pH 7.2, 30°C); Lactococcus lactis [Neves 2006]

KM:
- KM mannose-1-phosphate isoenzyme PH0923S101A not detectable, 37°C; Pyrococcus horikoshii [Akutsu 2005]
- Michaelis-Menten kinetics; Mycobacterium tuberculosis [Chhabra 2012]
- Michaelis-Menten steady-state kinetics of wild-type and mutant H329A enzymes, overview; Pseudomonas aeruginosa [Lee 2013]
- kinetics; Oryctolagus cuniculus [Ray 1972a]
- 0.000582 mM for alpha-D-glucose 1-phosphate (pH and temperature not specified in the publication); Ganoderma lucidum [Hu 2018]
- 0.00103 mM for D-glucose 1,6-diphosphate (in 41 mM 1,3-diaza-2,4-cyclopentadiene /HCl (pH 7.6), 5 mM MgCl2, at 25°C); Fusarium oxysporum [Kourtoglou 2011]
- 0.0013 mM for alpha-D-glucose 1-phosphate (H308N/H329N double mutant); Pseudomonas aeruginosa [Naught 2003]
- 0.0013 mM for alpha-D-glucose 1-phosphate (S108A mutant); Pseudomonas aeruginosa [Naught 2003]
- 0.0024 mM for alpha-D-glucose 1-phosphate (S108A/H308N double mutant); Pseudomonas aeruginosa [Naught 2003]
- 0.0027 mM for alpha-D-glucose 1-phosphate (K118L/H109Q double mutant); Pseudomonas aeruginosa [Naught 2003]
- 0.0028 mM for alpha-D-glucose 1-phosphate (R20A mutant); Pseudomonas aeruginosa [Naught 2003]
- 0.003 mM for alpha-D-glucose 1-phosphate (PGM2, in 50 mM HEPES, pH 7.1, 5 mM MgCl2, at 30°C); Giardia intestinalis [Mitra 2010]
- 0.0034 mM for alpha-D-glucose 1-phosphate (S108D mutant); Pseudomonas aeruginosa [Naught 2003]
- 0.008 mM for alpha-D-glucose 1-phosphate (H109Q mutant); Pseudomonas aeruginosa [Naught 2003]
- 0.008 mM for alpha-D-glucose 1-phosphate (K118L mutant); Pseudomonas aeruginosa [Naught 2003]
- 0.0082 mM for alpha-D-glucose 1-phosphate (PGM1, in 50 mM HEPES, pH 7.1, 5 mM MgCl2, at 30°C); Giardia intestinalis [Mitra 2010]
- 0.009 mM for alpha-D-glucose 1-phosphate (R247A mutant); Pseudomonas aeruginosa [Naught 2003]
- 0.01 mM for alpha-D-glucose 1-phosphate (H308N mutant); Pseudomonas aeruginosa [Naught 2003]
- 0.01 mM for alpha-D-glucose 1-phosphate (S108V mutant); Pseudomonas aeruginosa [Naught 2003]
- 0.012 mM for alpha-D-glucose 1-phosphate; Pseudomonas aeruginosa [Naught 2003]
- 0.0127 mM for alpha-D-glucose 1-phosphate (mutant RN110A); Pseudomonas aeruginosa [Regni 2006b]
- 0.0132 mM for alpha-D-glucose 1-phosphate (mutant R15A); Pseudomonas aeruginosa [Regni 2006b]
- 0.016 mM for alpha-D-Glucose 1,6-bisphosphate (25°C, pH 7.6); Zea mays [Popova 1998a]
- 0.016 mM for alpha-D-glucose 1-phosphate (H329N mutant); Pseudomonas aeruginosa [Naught 2003]
- 0.0168 mM for alpha-D-glucose 1-phosphate (pH 7.2, 30°C); Lactococcus lactis [Neves 2006]
- 0.017 mM for mannose 1-phosphate; Pseudomonas aeruginosa [Ye 1994]
- 0.018 mM for alpha-D-glucose 1-phosphate; Pisum sativum [Matasova 1999]
- 0.0195 mM for alpha-D-glucose 1-phosphate (mutant R247A); Pseudomonas aeruginosa [Regni 2006b]
- 0.02 mM for alpha-D-glucose 1-phosphate (25°C, pH 7.6); Zea mays [Popova 1998a]
- 0.02 mM for D-mannose 1-phosphate (25°C, pH 7.6); Zea mays [Popova 1998a]
- 0.02135 mM for alpha-D-glucose 1-phosphate (pH and temperature not specified in the publication); Leishmania major [Waugh 2016]
- 0.022 mM for glucose 1-phosphate; Pseudomonas aeruginosa [Ye 1994]
- 0.023 mM for alpha-D-glucose 1-phosphate; Saccharomyces cerevisiae [Daugherty 1975]
- 0.026 mM for alpha-D-glucose 1-phosphate (recombinant His-tagged Pgm2, pH 7.5, 30°C); Saccharomyces cerevisiae [Walther 2012]
- 0.0273 mM for alpha-D-glucose 1-phosphate (wild-type); Pseudomonas aeruginosa [Regni 2006b]
- 0.0279 mM for alpha-D-glucose 1-phosphate (mutant R421C); Pseudomonas aeruginosa [Regni 2006b]
- 0.03 mM for alpha-D-glucose 1-phosphate (mutant H329A, pH 7.5, temperature not specified in the publication); Pseudomonas aeruginosa [Lee 2013]
- 0.033 mM for alpha-D-Glucose 1,6-bisphosphate; Pisum sativum [Matasova 1999]
- 0.057-0.062 mM for alpha-D-glucose 1-phosphate (isozyme PGM2); Homo sapiens [Fazi 1990, Accorsi 1989]
- 0.06 mM for alpha-D-glucose 1-phosphate (peak I enzyme); Solanum tuberosum [Takamiya 1978]
- 0.06 mM for alpha-D-glucose 1-phosphate (recombinant His-tagged Pgm1, pH 7.5, 30°C); Saccharomyces cerevisiae [Walther 2012]
- 0.065 mM for alpha-D-glucose 1-phosphate; Cassia corymbosa [Small 1979]
- 0.08 mM for alpha-D-glucose 1-phosphate (at pH 7.0 and 30°C); Saccharina japonica [Zhang 2018]
- 0.08 mM for alpha-D-glucose 1-phosphate (wild-type enzyme, pH 7.5, temperature not specified in the publication); Pseudomonas aeruginosa [Lee 2013]
- 0.0805-0.088 mM for alpha-D-glucose 1-phosphate (isozyme PGM1); Homo sapiens [Fazi 1990, Accorsi 1989]
- 0.0915 mM for D-mannose-1-phosphate (isoenzyme PH0923, 37°C); Pyrococcus horikoshii [Akutsu 2005]
- 0.0952 mM for D-glucose-1-phosphate (isoenzyme PH0923, 65°C); Pyrococcus horikoshii [Akutsu 2005]
- 0.1 mM for alpha-D-glucose 1-phosphate (in 41 mM 1,3-diaza-2,4-cyclopentadiene /HCl (pH 7.6), 5 mM MgCl2, at 25°C); Fusarium oxysporum [Kourtoglou 2011]
- 0.1-2 mM for alpha-D-glucose 1-phosphate (recombinant enzyme, pH 7.4, 30°C); Mycobacterium tuberculosis [Chhabra 2012]
- 0.112 mM for alpha-D-glucose 1-phosphate (recombinant His-tagged Pgm3, pH 7.5, 30°C); Saccharomyces cerevisiae [Walther 2012]
- 0.12 mM for alpha-D-glucose 1-phosphate (peak II enzyme); Solanum tuberosum [Takamiya 1978]
- 0.127 mM for D-glucose-1-phosphate (isoenzyme PH0923S101A, 65°C); Pyrococcus horikoshii [Akutsu 2005]
- 0.19 mM for alpha-D-glucose 1-phosphate (isozyme PGM-I, in 50 mM HEPES-KOH, pH 8.0, at 37°C); Toxoplasma gondii [Imada 2010]
- 0.2-1 mM for alpha-D-glucose 1-phosphate (recombinant His-tagged enzyme, pH 7.6, temperature not specified in the publication); Sphingomonas sanxanigenens [Huang 2013]
- 0.2228 mM for alpha-D-glucose 1-phosphate (SP-1, in 50 mM Tris-HCl (pH 7.5), at 37°C); Sphingobium chungbukense [Yoon 2008]
- 0.36 mM for alpha-D-glucose 1-phosphate; Pisum sativum [Galloway 1994]
- 0.41 mM for alpha-D-glucose 1-phosphate (recombinant wild type enzyme, at 60°C); Acetivibrio thermocellus [Wang 2010]
- 0.4392 mM for alpha-D-mannose 1-phosphate (SP-1, in 50 mM Tris-HCl (pH 7.5), at 37°C); Sphingobium chungbukense [Yoon 2008]
- 0.44 mM for alpha-D-mannose 1-phosphate (recombinant wild type enzyme, at 60°C); Acetivibrio thermocellus [Wang 2010]
- 0.65 mM for alpha-D-glucose 1-phosphate (at pH and °C); Xanthomonas citri pv. citri [Goto 2016]
- 1.15 mM for alpha-D-mannose 1-phosphate (at pH 7.5 and 30°C); Saccharina japonica [Zhang 2018]
- 12 mM for D-glucose 6-phosphate (pH 6.5, 65°C, mutant enzyme S309V); Saccharolobus solfataricus [Ray 2005]
- 13 mM for D-glucose 6-phosphate (pH 6.5, 65°C, wild-type enzyme); Saccharolobus solfataricus [Ray 2005]
- 2 mM for alpha-D-glucose 1-phosphate (purified recombinant enzyme); Saccharomyces cerevisiae [Tiwari 2008]
- 2 mM for D-glucose 6-phosphate (pH 6.5, 65°C, mutant enzyme S309D); Saccharolobus solfataricus [Ray 2005]
- 2.6 mM for alpha-D-glucose 1-phosphate; Komagataeibacter xylinus [Kvam 1997]
- 3 mM for D-glucose-1-phosphate (90°C); Thermococcus kodakarensis [Rashid 2004]
- 3.2 mM for D-mannose-1-phosphate (90°C); Thermococcus kodakarensis [Rashid 2004]
- 3.5 mM for 2-deoxyribose-1-phosphate (90°C); Thermococcus kodakarensis [Rashid 2004]
- 3.53 mM for alpha-D-glucose 1-phosphate (isozyme PGM-II, in 50 mM HEPES-KOH, pH 8.0, at 37°C); Toxoplasma gondii [Imada 2010]
- 6 mM for D-glucose 6-phosphate (pH 6.5, 65°C, mutant enzyme S309Q); Saccharolobus solfataricus [Ray 2005]
- 8 mM for D-glucose 6-phosphate (pH 6.5, 65°C, mutant enzyme S309N); Saccharolobus solfataricus [Ray 2005]
- 8 mM for D-glucose 6-phosphate (pH 6.5, 65°C, mutant enzyme S309T); Saccharolobus solfataricus [Ray 2005]
- 9 mM for D-glucose 6-phosphate (pH 6.5, 65°C, mutant enzyme S309A); Saccharolobus solfataricus [Ray 2005]

References:
[Ray 1972a] Ray, W.J.; Peck, E.J. Phosphomutases (1972), The Enzymes, 3rd Ed. (Boyer, P. D. , ed. ), 6, 407-477.
[Ye 1994] Ye, R.W.; Zielinski, N.A.; Chakrabarty, A.M. Purification and characterization of phosphomannomutase/phosphoglucomutase from Pseudomonas aeruginosa involved in biosynthesis of both alginate and lipopolysaccharide (1994), J. Bacteriol., 176, 4851-4877.
[Galloway 1994] Galloway, C.M.; Dugger, W.M. Purification and characterization of phosphoglucomutase from peas (1994), Physiol. Plant., 92, 479-486.
[Lee 1992] Lee, Y.S.; Marks, A.R.; Gureckas, N.; Lacro, R.; Nadal-Ginard, B.; Kim, D.H. Purification, characterization, and molecular cloning of a 60-kDa phosphoprotein in rabbit skeletal sarcoplasmic reticulum which is an isoform of phosphoglucomutase (1992), J. Biol. Chem., 267, 21080-21088.
[Percival 1992] Percival, M.D.; Withers, S.G. 19F NMR investigations of the catalytic mechanism of phosphoglucomutase using fluorinated substrates and inhibitors (1992), Biochemistry, 31, 505-512.
[Ray 1991] Ray, W.J.; Puvathingal, J.M.; Liu, Y. Formation of substrate and transition-state analogue complexes in crystals of phosphoglucomutase after removing the crystallization salt (1991), Biochemistry, 30, 6875-6885.
[Ray 1990] Ray, W.J.; Puvathingal, J.M. Characterization of a vanadate-based transition-state-analogue complex of phosphoglucomutase by kinetic and equilibrium binding studies. Mechanistic implications (1990), Biochemistry, 29, 2790-2801.
[Percival 1990] Percival, M.D.; Doherty, K.; Gresser, M.J. Inhibition of phosphoglucomutase by vanadate (1990), Biochemistry, 29, 2764-2769.
[Fazi 1990] Fazi, A.; Piacentini, M.P.; Piatti, E.; Accorsi, A. Purification and partial characterization of the phosphoglucomutase isozymes from human placenta (1990), Prep. Biochem., 20, 219-240.
[Accorsi 1989] Accorsi, A.; Piatti, E.; Piacentini, M.P.; Gini, S.; Fazi, A. Isoenzymes of phosphoglucomutase from human blood cells: isolation and kinetic properties (1989), Prep. Biochem., 19, 251-271.
[Galloway 1988] Galloway, C.M.; Dugger, W.M.; Böack, C.C. Fructose 2,6-bisphosphate inhibition of phosphoglucomutase (1988), Plant Physiol., 88, 980-982.
[Hirose 1971] Hirose, M.; Sugimoto, E.; Chiba, H. Studies on crystalline yeast phosphoglucomutase: fundamental properties and chemical modifications (1971), Biochim. Biophys. Acta, 250, 514-521.
[Maino 1974a] Maino, V.C.; Young, F.E. Regulation of glucosylation of teichoic acid. II. Partial characterization of phosphoglucomutase in Bacillus subtilis 168 (1974), J. Biol. Chem., 249, 5176-5181.
[Maino 1974b] Maino, V.C.; Young, F.E. Regulation of glucosylation of teichoic acid. I. Isolation of phosphoglucomutase in Bacillus subtilis 168 (1974), J. Biol. Chem., 249, 5169-5175.
[Najjar 1962] Najjar, V.A Phosphoglucomutase (1962), The Enzymes, 2nd Ed (Boyer, P. D. , Lardy, H. , Myrbäck, K. , eds. ), 6, 161-178.
[King 1974] King, J. Phosphoglucomutase (1974), Methods Enzym. Anal. , 3rd Ed. (Bergmeyer, H. U. , ed. ), 1, 826-829.
[Daugherty 1975] Daugherty, J.P.; Kraemer, W.F.; Joshi, J.G. Purification and properties of phosphoglucomutase from Fleischmann's yeast (1975), Eur. J. Biochem., 57, 115-126.
[Hirose 1976] Hirose, M.; Ueda, M.; Chiba, H. Multifunctional properties of beef liver phosphoglucomutase (1976), Agric. Biol. Chem., 40, 2433-2439.
[Chiba 1976] Chiba, H.; Ueda, M.; Hirose, M. Purification and properties of beef liver phosphoglucomutase (1976), Agric. Biol. Chem., 40, 2423-2431.
[Muehlbach 1978] Muehlbach, H.; Schnarrenberger, C. Properties and intracellular distribution of two phosphoglucomutases from spinach leaves (1978), Planta, 141, 65-70.
[Takamiya 1978] Takamiya, S.; Fukui, T. Phosphoglucomutase from potato tubers. Chemical and catalytical properties (1978), J. Biochem., 84, 569-574.
[Small 1979] Small, D.M.; Matheson, N.K. Phosphomannomutase and phosphoglucomutase in developing Cassia corymbosa seeds (1979), Phytochemistry, 18, 1147-1150.
[Joshi 1982] Joshi, J.G. Phosphoglucomutase from yeast (1982), Methods Enzymol., 89, 599-605.
[Rhyu 1985a] Rhyu, G.I.; Ray, W.J.; Markley, J.L. Multinuclear magnetic resonance studies of metal ion binding sites of phosphoglucomutases (1985), Biochemistry, 24, 2536-2541.
[Ray 1972b] Ray, W.J.; Multani, J.S. Characterization of the metal binding site of phosphoglucomutase by spectral studies of its cobalt(II) and nickel(II) complexes (1972), Biochemistry, 11, 2805-2812.
[Rhyu 1985b] Rhyu, G.I.; Ray, W.J.; Markley, J.L. Active-site serine phosphate and histidine residues of phosphoglucomutase: pH titration studies monitored by 1H and 31P NMR spectroscopy (1985), Biochemistry, 24, 4746-4753.
[Kvam 1997] Kvam, C.; Olsvik, E.S.; McKinley-McKee, J.; Saether, O. Studies on recombinant Acetobacter xylinum alpha-phosphoglucomutase (1997), Biochem. J., 326, 197-203.
[Qian 1994] Qian, N.; Stanley, G.A.; Hahn-Hägerdal, B.; Radström, P. Purification and characterization of two phosphoglucomutases from Lactococcus lactis subsp. lactis and their regulation in maltose- and glucose-utilizing cells (1994), J. Bacteriol., 176, 5304-5311.
[Naught 2001] Naught, L.E.; Tipton, P.A. Kinetic mechanism and pH dependence of the kinetic parameters of Pseudomonas aeruginosa phosphomannomutase/phosphoglucomutase (2001), Arch. Biochem. Biophys., 396, 111-118.
[Popova 1998a] Popova, T.N.; Matasova, L.V.; Lapot'ko, A.A. Purification, separation and characterization of phosphoglucomutase and phosphomannomutase from maize leaves (1998), Biochem. Mol. Biol. Int., 46, 461-470.
[Naught 2003] Naught, L.E.; Regni, C.; Beamer, L.J.; Tipton, P.A. Roles of active site residues in Pseudomonas aeruginosa phosphomannomutase/phosphoglucomutase (2003), Biochemistry, 42, 9946-9951.
[Popova 1998b] Popova, T.N.; Matasova, L.V.; Lapot'ko, A.A. Purification and some catalytic properties of phosphoglucomutase from maize leaves (1998), Biochemistry (Moscow), 63, 697-701.
[Matasova 1999] Matasova, L.V.; Popova, T.N. Catalytic properties of phosphoglucomutase from pea chloroplasts (1999), Biochemistry (Moscow), 64, 774-779.
[Manjunath 1998] Manjunath, S.; Lee, C.H.; VanWinkle, P.; Bailey-Serres, J. Molecular and biochemical characterization of cytosolic phosphoglucomutase in maize. Expression during development and in response to oxygen deprivation (1998), Plant Physiol., 117, 997-1006.
[Chae 2000] Chae, Y.K.; Markley, J.L. Functional recombinant rabbit muscle phosphoglucomutase from Escherichia coli (2000), Protein Expr. Purif., 20, 124-127.
[Liu 2004] Liu, H.Y.; Wang, Z.; Regni, C.; Zou, X.; Tipton, P.A. Detailed kinetic studies of an aggregating inhibitor; inhibition of phosphomannomutase/phosphoglucomutase by disperse blue 56 (2004), Biochemistry, 43, 8662-8669.
[Rashid 2004] Rashid, N.; Kanai, T.; Atomi, H.; Imanaka, T. Among multiple phosphomannomutase gene orthologues, only one gene encodes a protein with phosphoglucomutase and phosphomannomutase activities in Thermococcus kodakaraensis (2004), J. Bacteriol., 186, 6070-6076.
[Akutsu 2005] Akutsu, J.; Zhang, Z.; Tsujimura, M.; Sasaki, M.; Yohda, M.; Kawarabayasi, Y. Characterization of a thermostable enzyme with phosphomannomutase/phosphoglucomutase activities from the hyperthermophilic archaeon Pyrococcus horikoshii OT3 (2005), J. Biochem., 138, 159-166.
[Ray 2005] Ray, W.K.; Keith, S.M.; DeSantis, A.M.; Hunt, J.P.; Larson, T.J.; Helm, R.F.; Kennelly, P.J. A phosphohexomutase from the archaeon Sulfolobus solfataricus is covalently modified by phosphorylation on serine (2005), J. Bacteriol., 187, 4270-4275.
[Regni 2006b] Regni, C.; Schramm, A.M.; Beamer, L.J. The reaction of phosphohexomutase from Pseudomonas aeruginosa: structural insights into a simple processive enzyme (2006), J. Biol. Chem., 281, 15564-15571.
[Neves 2006] Neves, A.R.; Pool, W.A.; Castro, R.; Mingote, A.; Santos, F.; Kok, J.; Kuipers, O.P.; Santos, H. The alpha-phosphoglucomutase of Lactococcus lactis is unrelated to the alpha-D-phosphohexomutase superfamily and is encoded by the essential gene pgmH (2006), J. Biol. Chem., 281, 36864-36873.
[Tiwari 2008] Tiwari, A.; Bhat, J.P. Molecular characterization reveals that YMR278w encoded protein is environmental stress response homologue of Saccharomyces cerevisiae PGM2 (2008), Biochem. Biophys. Res. Commun., 366, 340-345.
[de Jongh 2008] de Jongh, W.A.; Bro, C.; Ostergaard, S.; Regenberg, B.; Olsson, L.; Nielsen, J. The roles of galactitol, galactose-1-phosphate, and phosphoglucomutase in galactose-induced toxicity in Saccharomyces cerevisiae (2008), Biotechnol. Bioeng., 101, 317-326.
[Duan 2008] Duan, X.; Chi, Z.; Wang, L.; Wang, X. Influence of different sugars on pullulan production and activities of alpha-phosphoglucose mutase, UDPG-pyrophosphorylase and glucosyltransferase involved in pullulan synthesis in Aureobasidium pullulans Y68 (2008), Carbohydr. Polym., 73, 587-593.
[Yoon 2008] Yoon, S.; Park, S.; Kim, Y.; Shin, M.; Chong, C.; Choi, J. Cloning and characterization of phosphoglucomutase and phosphomannomutase derived from Sphingomonas chungbukensis DJ77 (2008), J. Biochem., 144, 507-512.
[Wang 2010] Wang, Y.; Zhang, Y.H. A highly active phosphoglucomutase from Clostridium thermocellum: cloning, purification, characterization and enhanced thermostability (2010), J. Appl. Microbiol., 108, 39-46.
[Imada 2010] Imada, M.; Kawashima, S.; Kanehisa, M.; Takeuchi, T.; Asai, T. Characterization of alpha-phosphoglucomutase isozymes from Toxoplasma gondii (2010), Parasitol. Int., 59, 206-210.
[Kourtoglou 2011] Kourtoglou, E.; Anasontzis, G.; Mamma, D.; Topakas, E.; Hatzinikolaou, D.; Christakopoulos, P. Constitutive expression, purification and characterization of a phosphoglucomutase from Fusarium oxysporum (2011), Enzyme Microb. Technol., 48, 217-224.
[Mitra 2010] Mitra, S.; Cui, J.; Robbins, P.W.; Samuelson, J. A deeply divergent phosphoglucomutase (PGM) of Giardia lamblia has both PGM and phosphomannomutase activities (2010), Glycobiology, 20, 1233-1240.
[Mehra-Chaudhary 2011] Mehra-Chaudhary, R.; Mick, J.; Tanner, J.J.; Henzl, M.T.; Beamer, L.J. Crystal structure of a bacterial phosphoglucomutase, an enzyme involved in the virulence of multiple human pathogens (2011), Proteins, 79, 1215-1229.
[Huang 2013] Huang, H.; Li, X.; Wu, M.; Wang, S.; Li, G.; Ma, T. Cloning, expression and characterization of a phosphoglucomutase/phosphomannomutase from sphingan-producing Sphingomonas sanxanigenens (2013), Biotechnol. Lett., 35, 1265-1270.
[Lee 2013] Lee, Y.; Mehra-Chaudhary, R.; Furdui, C.; Beamer, L.J. Identification of an essential active-site residue in the alpha-D-phosphohexomutase enzyme superfamily (2013), FEBS J., 280, 2622-2632.
[Walther 2012] Walther, T.; Baylac, A.; Alkim, C.; Vax, A.; Cordier, H.; Francois, J.M. The PGM3 gene encodes the major phosphoribomutase in the yeast Saccharomyces cerevisiae (2012), FEBS Lett., 586, 4114-4118.
[Chhabra 2012] Chhabra, G.; Mathur, D.; Dixit, A.; Garg, L.C. Heterologous expression and biochemical characterization of recombinant alpha phosphoglucomutase from Mycobacterium tuberculosis H37Rv (2012), Protein Expr. Purif., 85, 117-124.
[Hu 2018] Hu, Y.; Li, M.; Wang, S.; Yue, S.; Shi, L.; Ren, A.; Zhao, M. Ganoderma lucidum phosphoglucomutase is required for hyphal growth, polysaccharide production, and cell wall integrity (2018), Appl. Microbiol. Biotechnol., 102, 1911-1922 .
[Goto 2016] Goto, L.; Vessoni Alexandrino, A.; Malvessi Pereira, C.; Silva Martins, C.; D'Muniz Pereira, H.; Brandao-Neto, J.; Marques Novo-Mansur, M. Structural and functional characterization of the phosphoglucomutase from Xanthomonas citri subsp. citri (2016), Biochim. Biophys. Acta, 1864, 1658-1666 .
[Waugh 2016] Waugh, B.; Sen, U.; Banerjee, R. Crystal structure of phosphoglucomutase from Leishmania major at 3.5 A resolution (2016), Biochimie, 121, 102-111 .
[Bras 2018] Bras, N.F.; Fernandes, P.A.; Ramos, M.J.; Schwartz, S.D. Mechanistic insights on human phosphoglucomutase revealed by transition path sampling and molecular dynamics calculations (2018), Chemistry, 24, 1978-1987 .
[Stiers 2017] Stiers, K.M.; Graham, A.C.; Kain, B.N.; Beamer, L.J. Asp263 missense variants perturb the active site of human phosphoglucomutase 1 (2017), FEBS J., 284, 937-947 .
[Bae 2014] Bae, E.; Kim, H.E.; Koh, E.; Kim, K.S. Phosphoglucomutase1 is necessary for sustained cell growth under repetitive glucose depletion (2014), FEBS Lett., 588, 3074-3080 .
[Zhou 2018] Zhou, J.; Bai, Y.; Dai, R.; Guo, X.; Liu, Z.H.; Yuan, S. Improved polysaccharide production by homologous co-overexpression of phosphoglucomutase and UDP glucose pyrophosphorylase genes in the mushroom Coprinopsis cinerea (2018), J. Agric. Food Chem., 66, 4702-4709 .
[Zhang 2018] Zhang, P.; Shao, Z.; Li, L.; Liu, S.; Yao, J.; Duan, D. Molecular characterisation and biochemical properties of phosphomannomutase/phosphoglucomutase (PMM/PGM) in the brown seaweed Saccharina japonica (2018), J. Appl. Phycol., 30, 2687-2696 .
[Lee 2016] Lee, S.K.; Eom, J.S.; Hwang, S.K.; Shin, D.; An, G.; Okita, T.W.; Jeon, J.S. Plastidic phosphoglucomutase and ADP-glucose pyrophosphorylase mutants impair starch synthesis in rice pollen grains and cause male sterility (2016), J. Exp. Bot., 67, 5557-5569 .
[Muenks 2017] Muenks, A.G.; Stiers, K.M.; Beamer, L.J. Sequence-structure relationships, expression profiles, and disease-associated mutations in the paralogs of phosphoglucomutase 1 (2017), PLoS ONE, 12, e0183563 .
[Zhang 2016] Zhang, Y.; Li, T.; Zhang, J.; Li, Z.; Zhang, Y.; Wang, Z.; Feng, H.; Wang, Y.; Chen, C.; Zhang, H. The Brucella melitensis M5-90 phosphoglucomutase (PGM) mutant is attenuated and confers protection against wild-type challenge in BALB/c mice (2016), World J. Microbiol. Biotechnol., 32, 58 .